Regulator: MASP2
Type: protein
Organism: Homo sapiens
Identifier: O00187
Protein name: Mannan-binding lectin serine protease 2

Targets:
1. MASP2 is a component of Ficolin lectin-protease complex (complex). PMID 16116205
2. MASP2 up-regulates the activity of C2 by cleavage at Arg243, Ser20. PMID 11907111
3. MASP2 up-regulates the activity of C4A by cleavage at Arg679, Arg756, Gly1446. PMID 17204478
4. MASP2 up-regulates the activity of C4B by cleavage at Arg756, Arg679, Gly1446. PMID 17204478